Pathway figure: Gene Expression and Functional Annotation of the Human Ciliary Body Epithelia
Paper: Gene Expression and Functional Annotation of the Human Ciliary Body Epithelia. Sarah F. Janssen, et al. PLoS One. 2012;7(9):e44973. PMC3445623, F2
Text mining of the figure suggests these Homo sapiens genes: GRB2, PELP1, 100187907, NR0B2, PGR, GRIP1, TBP, SRC, HDAC3, IGFBP1
Text mining of the figure suggests these Mus musculus genes: Grb2, ras, Pelp1, Nr0b2, H3, Pgr, Tbp, Src, Hdac3, Igfbp1

Caption: This is one of the canonical pathways that contained statistically significantly more genes than expected by chance in the group of genes that are highly expressed in the non-pigmented epithelium (NPE) of the ciliary body. Gray fields indicate their presence among the highest expressed genes of the NPE; uncolored genes are added by the Ingenuity software to form the pathway. Solid lines between molecules indicate direct physical relationships between molecules (such as regulating and interacting protein dom;ains). Abbreviations of gene names are according to standard abbreviations used in Genbank. This pathway is an example of the endocrine signaling pathways found in the NPE.
